akap10 (ZFIN:ZDB-GENE-030131-2535)
GO-CAM causal activity model. Organism: Danio rerio.

Annotated activities:
- akap10 acts causally upstream of or within lymphocyte differentiation [mutant phenotype: PMID 25010335]
- akap10 acts causally upstream of or within myeloid cell differentiation [mutant phenotype: PMID 25010335]
- akap10 acts causally upstream of or within erythrocyte development [mutant phenotype: PMID 28553927]